Weak collagen matrix
Key event 1465, AOP-Wiki

Level of organisation: Tissue
Upstream events: Reduction of collagen crosslinking
Downstream events: Notochord distortion or malformations

Part of:
- Inhibition of lysyl oxidase leading to enhanced chronic fish toxicity (AOP 242, as key event)